Pathway figure: Known pathways to aromatic amines
Paper: A biosynthetic pathway to aromatic amines that uses glycyl-tRNA as nitrogen donor. Page N. Daniels, et al. Nat Chem. ;14(1):71-77. PMC8758506, F4

Caption: Previously identified pathways to aromatic amines that typically involve Glu or Glu as the nitrogen donors.
